Organism: Mus musculus
Source: TRRUST v2
Content: regulatory links found by sentence-based text mining and checked by hand

Repressed targets (2):
- Hes1 (hes family bHLH transcription factor 1): PMID 17591923
- Myc (Myc proto-oncogene, bHLH transcription factor): PMID 14716294

Targets, direction not stated (4):
- Alpl (alkaline phosphatase, liver/bone/kidney): PMID 25182511
- Fgf2 (fibroblast growth factor 2): PMID 19564414
- Mybl2 (Myb proto-oncogene like 2): PMID 8112300
- Mycn (Mycn proto-oncogene, bHLH transcription factor): PMID 16931907

Transcription factor: Rbl1 (RB transcriptional corepressor like 1)
